Organism: Homo sapiens

Regulation collected from pathway and interaction resources:
BIRC6+RPS27A complex activates [this gene product] [SIGNOR; PMID 34199813]
BIRC6+UBA52 complex activates [this gene product] [SIGNOR; PMID 34199813]
BIRC6+UBB complex activates [this gene product] [SIGNOR; PMID 34199813]
BIRC6+UBC complex activates [this gene product] [SIGNOR; PMID 34199813]
RPS27A+UBE2A complex activates [this gene product] [SIGNOR; PMID 34199813]
RPS27A+UBE2B complex activates [this gene product] [SIGNOR; PMID 34199813]
RPS27A+UBE2C complex activates [this gene product] [SIGNOR; PMID 34199813]
RPS27A+UBE2D1 complex activates [this gene product] [SIGNOR; PMID 34199813]
RPS27A+UBE2D2 complex activates [this gene product] [SIGNOR; PMID 34199813]
RPS27A+UBE2D3 complex activates [this gene product] [SIGNOR; PMID 34199813]
RPS27A+UBE2D4 complex activates [this gene product] [SIGNOR; PMID 34199813]
RPS27A+UBE2E1 complex activates [this gene product] [SIGNOR; PMID 34199813]
RPS27A+UBE2E2 complex activates [this gene product] [SIGNOR; PMID 34199813]
RPS27A+UBE2E3 complex activates [this gene product] [SIGNOR; PMID 34199813]
RPS27A+UBE2G1 complex activates [this gene product] [SIGNOR; PMID 34199813]
RPS27A+UBE2G2 complex activates [this gene product] [SIGNOR; PMID 34199813]
RPS27A+UBE2H complex activates [this gene product] [SIGNOR; PMID 34199813]
RPS27A+UBE2I complex activates [this gene product] [SIGNOR; PMID 34199813]
RPS27A+UBE2J1 complex activates [this gene product] [SIGNOR; PMID 34199813]
RPS27A+UBE2J2 complex activates [this gene product] [SIGNOR; PMID 34199813]
RPS27A+UBE2K complex activates [this gene product] [SIGNOR; PMID 34199813]
RPS27A+UBE2L3 complex activates [this gene product] [SIGNOR; PMID 34199813]
RPS27A+UBE2L5 complex activates [this gene product] [SIGNOR; PMID 34199813]
RPS27A+UBE2L6 complex activates [this gene product] [SIGNOR; PMID 34199813]
RPS27A+UBE2M complex activates [this gene product] [SIGNOR; PMID 34199813]
RPS27A+UBE2N complex activates [this gene product] [SIGNOR; PMID 34199813]
RPS27A+UBE2NL complex activates [this gene product] [SIGNOR; PMID 34199813]
RPS27A+UBE2Q1 complex activates [this gene product] [SIGNOR; PMID 34199813]
RPS27A+UBE2Q2 complex activates [this gene product] [SIGNOR; PMID 34199813]
RPS27A+UBE2R2 complex activates [this gene product] [SIGNOR; PMID 34199813]
RPS27A+UBE2S complex activates [this gene product] [SIGNOR; PMID 34199813]
RPS27A+UBE2T complex activates [this gene product] [SIGNOR; PMID 34199813]
RPS27A+UBE2U complex activates [this gene product] [SIGNOR; PMID 34199813]
RPS27A+UBE2V1 complex activates [this gene product] [SIGNOR; PMID 34199813]
RPS27A+UBE2V2 complex activates [this gene product] [SIGNOR; PMID 34199813]
RPS27A+UBE2W complex activates [this gene product] [SIGNOR; PMID 34199813]
RPS27A+UBE2Z complex activates [this gene product] [SIGNOR; PMID 34199813]
UBA52+UBE2A complex activates [this gene product] [SIGNOR; PMID 34199813]
UBA52+UBE2B complex activates [this gene product] [SIGNOR; PMID 34199813]
UBA52+UBE2C complex activates [this gene product] [SIGNOR; PMID 34199813]
UBA52+UBE2D1 complex activates [this gene product] [SIGNOR; PMID 34199813]
UBA52+UBE2D2 complex activates [this gene product] [SIGNOR; PMID 34199813]
UBA52+UBE2D3 complex activates [this gene product] [SIGNOR; PMID 34199813]
UBA52+UBE2D4 complex activates [this gene product] [SIGNOR; PMID 34199813]
UBA52+UBE2E1 complex activates [this gene product] [SIGNOR; PMID 34199813]
UBA52+UBE2E2 complex activates [this gene product] [SIGNOR; PMID 34199813]
UBA52+UBE2E3 complex activates [this gene product] [SIGNOR; PMID 34199813]
UBA52+UBE2G1 complex activates [this gene product] [SIGNOR; PMID 34199813]
UBA52+UBE2G2 complex activates [this gene product] [SIGNOR; PMID 34199813]
UBA52+UBE2H complex activates [this gene product] [SIGNOR; PMID 34199813]
UBA52+UBE2I complex activates [this gene product] [SIGNOR; PMID 34199813]
UBA52+UBE2J1 complex activates [this gene product] [SIGNOR; PMID 34199813]
UBA52+UBE2J2 complex activates [this gene product] [SIGNOR; PMID 34199813]
UBA52+UBE2K complex activates [this gene product] [SIGNOR; PMID 34199813]
UBA52+UBE2L3 complex activates [this gene product] [SIGNOR; PMID 34199813]
UBA52+UBE2L5 complex activates [this gene product] [SIGNOR; PMID 34199813]
UBA52+UBE2L6 complex activates [this gene product] [SIGNOR; PMID 34199813]
UBA52+UBE2M complex activates [this gene product] [SIGNOR; PMID 34199813]
UBA52+UBE2N complex activates [this gene product] [SIGNOR; PMID 34199813]
UBA52+UBE2NL complex activates [this gene product] [SIGNOR; PMID 34199813]
UBA52+UBE2Q1 complex activates [this gene product] [SIGNOR; PMID 34199813]
UBA52+UBE2Q2 complex activates [this gene product] [SIGNOR; PMID 34199813]
UBA52+UBE2R2 complex activates [this gene product] [SIGNOR; PMID 34199813]
UBA52+UBE2S complex activates [this gene product] [SIGNOR; PMID 34199813]
UBA52+UBE2T complex activates [this gene product] [SIGNOR; PMID 34199813]
UBA52+UBE2U complex activates [this gene product] [SIGNOR; PMID 34199813]
UBA52+UBE2V1 complex activates [this gene product] [SIGNOR; PMID 34199813]
UBA52+UBE2V2 complex activates [this gene product] [SIGNOR; PMID 34199813]
UBA52+UBE2W complex activates [this gene product] [SIGNOR; PMID 34199813]
UBA52+UBE2Z complex activates [this gene product] [SIGNOR; PMID 34199813]
UBB+UBE2A complex activates [this gene product] [SIGNOR; PMID 34199813]
UBB+UBE2B complex activates [this gene product] [SIGNOR; PMID 34199813]
UBB+UBE2C complex activates [this gene product] [SIGNOR; PMID 34199813]
UBB+UBE2D1 complex activates [this gene product] [SIGNOR; PMID 34199813]
UBB+UBE2D2 complex activates [this gene product] [SIGNOR; PMID 34199813]
UBB+UBE2D3 complex activates [this gene product] [SIGNOR; PMID 34199813]
UBB+UBE2D4 complex activates [this gene product] [SIGNOR; PMID 34199813]
UBB+UBE2E1 complex activates [this gene product] [SIGNOR; PMID 34199813]
UBB+UBE2E2 complex activates [this gene product] [SIGNOR; PMID 34199813]
UBB+UBE2E3 complex activates [this gene product] [SIGNOR; PMID 34199813]
UBB+UBE2G1 complex activates [this gene product] [SIGNOR; PMID 34199813]
UBB+UBE2G2 complex activates [this gene product] [SIGNOR; PMID 34199813]
UBB+UBE2H complex activates [this gene product] [SIGNOR; PMID 34199813]
UBB+UBE2I complex activates [this gene product] [SIGNOR; PMID 34199813]
UBB+UBE2J1 complex activates [this gene product] [SIGNOR; PMID 34199813]
UBB+UBE2J2 complex activates [this gene product] [SIGNOR; PMID 34199813]
UBB+UBE2K complex activates [this gene product] [SIGNOR; PMID 34199813]
UBB+UBE2L3 complex activates [this gene product] [SIGNOR; PMID 34199813]
UBB+UBE2L5 complex activates [this gene product] [SIGNOR; PMID 34199813]
UBB+UBE2L6 complex activates [this gene product] [SIGNOR; PMID 34199813]
UBB+UBE2M complex activates [this gene product] [SIGNOR; PMID 34199813]
UBB+UBE2N complex activates [this gene product] [SIGNOR; PMID 34199813]
UBB+UBE2NL complex activates [this gene product] [SIGNOR; PMID 34199813]
UBB+UBE2Q1 complex activates [this gene product] [SIGNOR; PMID 34199813]
UBB+UBE2Q2 complex activates [this gene product] [SIGNOR; PMID 34199813]
UBB+UBE2R2 complex activates [this gene product] [SIGNOR; PMID 34199813]
UBB+UBE2S complex activates [this gene product] [SIGNOR; PMID 34199813]
UBB+UBE2T complex activates [this gene product] [SIGNOR; PMID 34199813]
UBB+UBE2U complex activates [this gene product] [SIGNOR; PMID 34199813]
UBB+UBE2V1 complex activates [this gene product] [SIGNOR; PMID 34199813]
UBB+UBE2V2 complex activates [this gene product] [SIGNOR; PMID 34199813]
UBB+UBE2W complex activates [this gene product] [SIGNOR; PMID 34199813]
UBB+UBE2Z complex activates [this gene product] [SIGNOR; PMID 34199813]
UBC+UBE2A complex activates [this gene product] [SIGNOR; PMID 34199813]
UBC+UBE2B complex activates [this gene product] [SIGNOR; PMID 34199813]
UBC+UBE2C complex activates [this gene product] [SIGNOR; PMID 34199813]
UBC+UBE2D1 complex activates [this gene product] [SIGNOR; PMID 34199813]
UBC+UBE2D2 complex activates [this gene product] [SIGNOR; PMID 34199813]
UBC+UBE2D3 complex activates [this gene product] [SIGNOR; PMID 34199813]
UBC+UBE2D4 complex activates [this gene product] [SIGNOR; PMID 34199813]
UBC+UBE2E1 complex activates [this gene product] [SIGNOR; PMID 34199813]
UBC+UBE2E2 complex activates [this gene product] [SIGNOR; PMID 34199813]
UBC+UBE2E3 complex activates [this gene product] [SIGNOR; PMID 34199813]
UBC+UBE2G1 complex activates [this gene product] [SIGNOR; PMID 34199813]
UBC+UBE2G2 complex activates [this gene product] [SIGNOR; PMID 34199813]
UBC+UBE2H complex activates [this gene product] [SIGNOR; PMID 34199813]
UBC+UBE2I complex activates [this gene product] [SIGNOR; PMID 34199813]
UBC+UBE2J1 complex activates [this gene product] [SIGNOR; PMID 34199813]
UBC+UBE2J2 complex activates [this gene product] [SIGNOR; PMID 34199813]
UBC+UBE2K complex activates [this gene product] [SIGNOR; PMID 34199813]
UBC+UBE2L3 complex activates [this gene product] [SIGNOR; PMID 34199813]
UBC+UBE2L5 complex activates [this gene product] [SIGNOR; PMID 34199813]
UBC+UBE2L6 complex activates [this gene product] [SIGNOR; PMID 34199813]
UBC+UBE2M complex activates [this gene product] [SIGNOR; PMID 34199813]
UBC+UBE2N complex activates [this gene product] [SIGNOR; PMID 34199813]
UBC+UBE2NL complex activates [this gene product] [SIGNOR; PMID 34199813]
UBC+UBE2Q1 complex activates [this gene product] [SIGNOR; PMID 34199813]
UBC+UBE2Q2 complex activates [this gene product] [SIGNOR; PMID 34199813]
UBC+UBE2R2 complex activates [this gene product] [SIGNOR; PMID 34199813]
UBC+UBE2S complex activates [this gene product] [SIGNOR; PMID 34199813]
UBC+UBE2T complex activates [this gene product] [SIGNOR; PMID 34199813]
UBC+UBE2U complex activates [this gene product] [SIGNOR; PMID 34199813]
UBC+UBE2V1 complex activates [this gene product] [SIGNOR; PMID 34199813]
UBC+UBE2V2 complex activates [this gene product] [SIGNOR; PMID 34199813]
UBC+UBE2W complex activates [this gene product] [SIGNOR; PMID 34199813]
UBC+UBE2Z complex activates [this gene product] [SIGNOR; PMID 34199813]

Intercellular roles and location: intracellular

Target: UBE3B
Identifier: Q7Z3V4
Protein name: Ubiquitin-protein ligase E3B